MISP (Homo sapiens): relations recorded in Comparative Toxicogenomics Database
Gene-to-gene relations here were derived automatically, often by joining two papers through a shared chemical. They need not mean that one gene acts on the other.

MISP has its expression controlled by TGFB1 [PMID 30165855].
MISP is affected by 17beta-estradiol [PMID 30165855]; 2,3,7,8-tetrachlorodibenzodioxine [PMID 20106945, 21632981]; Arsenic [PMID 25304211]; N(alpha)-methyl-L-tryptophan [PMID 31054353]; Resveratrol [PMID 23557933]; Selenium [PMID 19244175]; aristolochic acid A [PMID 33212167]; arsenite(3-) [PMID 23974009]; benzo[a]pyrene [PMID 27901495, 30157460, 32717239]; caffeine [PMID 35688186]; cisplatin [PMID 27392435]; copper(II) sulfate [PMID 19549813]; coumarin [PMID 35688186]; cyclosporin A [PMID 25562108]; hexadecanoic acid [PMID 28073184]; ivermectin [PMID 32959892]; perfluorohexanesulfonic acid [PMID 25812627]; perfluorononanoic acid [PMID 25812627]; perfluorooctanoic acid [PMID 25812627, 26879310]; quercetin [PMID 35688186]; tris(2-butoxyethyl) phosphate [PMID 29024780]; urethane [PMID 28818685]; valproic acid [PMID 29154799].